EED (embryonic ectoderm development)
Homo sapiens, OmniPath curated transcription factor targets

Targets, with the resources that list them (1):
- CPEB1 (cytoplasmic polyadenylation element binding protein 1): TRRUST; PMID 23788032
